Text mining of the figure suggests these Homo sapiens genes: AOC3

Caption: Alkaloid biosynthesis pathway of D. officinale. Red font: key genes; yellow background: alkaloid type. The heatmap colors represent normalized FPKM values. Solid arrows indicate identified enzymatic reactions and dashed arrows indicate multiple enzymatic reactions at multiple steps
Paper: Molecular mechanisms of ABA-mediated cold stress response in Dendrobium officinale. Jian Wang, et al. BMC Plant Biol. 2026;26(NA). PMC13088826, F9
Pathway figure: Alkaloid biosynthesis pathway of D
